H4C15 (histone cluster 2, H4b)
Signalling relations curated in SPIKE. Organism: Homo sapiens.

Member of: H4 (family)
Upstream: KMT5B activates (+) the regulation of TP53BP1 by H4 by methylation, acting on H4C15 [Sanders 2004, PMID 15550243]
Upstream: KMT5C activates (+) the regulation of TP53BP1 by H4 by methylation, acting on H4C15 [Sanders 2004, PMID 15550243]
Interacts with: YWHAZ [PMID 15161933]; SMARCA5 (IP) [PMID 16917504]; PHF20 [PMID 16415788]; L3MBTL1 [PMID 16415788]; RAD51B [PMID 14595808]; MAP3K3 (IP) [PMID 14743216]; MAP3K1 (IP) [PMID 14743216]; COPRS [PMID 18404153]; TP53BP1 [PMID 16415788]; TNFRSF1A (IP) [PMID 14743216]; MAP3K7 (IP) [PMID 14743216]; BRD7 [PMID 12489984]; PHF20L1 [PMID 16415788]; KDM4A [PMID 16415788]; PRMT5 [PMID 15670829]; BRCA1 (IP) [PMID 16628214]